Relations of Homo sapiens OR14I1 in Comparative Toxicogenomics Database, through Pathway Commons

OR14I1 is affected by amiodarone [PMID 19774075]; atrazine [PMID 22378314]; benzo[a]pyrene [PMID 27901495].